Isoetharine
Type: chemical
Organism: Homo sapiens
Identifier: CHEBI:6005

Targets:
1. Isoetharine (chemical) up-regulates the activity of DRD2 by chemical activation. PMID 7576010
2. Isoetharine (chemical) up-regulates the activity of DRD3 by chemical activation. PMID 7576010